# csqR regulon

Organism: Escherichia coli str. K-12 substr. MG1655
Source: Abasy Atlas

Repressed targets (5):
- yihV (b3883), 6-deoxy-6-sulfofructose kinase: strong evidence
- yihT (b3881), 6-deoxy-6-sulfofructose-1-phosphate aldolase: strong evidence
- yihU (b3882), 3-sulfolactaldehyde reductase: strong evidence
- csqR, DNA-binding transcriptional dual regulator CsqR: strong evidence
- yihS (b3880), sulfoquinovose isomerase: strong evidence

Regulator gene: DNA-binding transcriptional dual regulator CsqR
